Pathway figure: Regulatory Role of Oxygen Metabolism in Exercise-Induced Cardiomyocyte Regeneration
Paper: The Regulatory Role of Oxygen Metabolism in Exercise-Induced Cardiomyocyte Regeneration. Bing Bo, et al. Front Cell Dev Biol. 2021;9:664527. PMC8083961, F3
Text mining of the figure suggests these Homo sapiens genes: SIRT1, WEE1, CDK1, IGF1R, IGF1, EIF4E, PDK1, MTOR, AKT1, ERBB4, ERBB2, SRF

Caption: Oxygen metabolism-related pathways in exercise-induced cardiomyocyte regeneration. Exercise stimulates physiological signaling pathways, such as those involved in creating mild hypoxia, changes in fatty acid and glycolysis metabolism, elimination of reactive oxygen species (ROS), enhancement of antioxidative capacity, and regulation of the oxygen metabolic molecular pathway in the heart. AMP- activated protein kinase (AMPK) enhances mitochondrial biogenesis and energy metabolism through Sirtuins1 (Sirt1) and peroxisome proliferator-activated receptor-γ coactivator 1α (PGC-1α), which increase antioxidative enzymes to promote ROS elimination and mitochondrial biogenesis. Exercise-induced hypoxia and increase in ROS content promotes hypoxia-inducible factors 1α (HIF-1α) expression, which decreases fatty acid oxidation and increases glycolysis. Insulin-like growth factor 1 (IGF-1) and neuregulin-1 activate phosphoinositide 3-kinase (PI3K) and downstream Akt signaling pathways. Akt activates 4EBP1 and S6K1, downstream of the mechanistic target of rapamycin (mTOR), which may promote protein and ribosomal synthesis. Akt, RAC-α serine/threonine-protein kinase; CDK1, cyclin dependent kinase 1; C/EBPβ, CCAAT/enhancer binding protein-β; CITED4, CBP/p300-interacting transactivator 4; DDR, DNA damage response; eIF4E, translation initiation factor eIF4E; GLUT4, glucose transporter 4; IGF-1R, IGF-1receptor; PDK1, phosphoinositide-dependent protein kinase-1; PFK2, 6 phosphofructokinase/fructose-2,6-bisphosphatase; S6K1, ribosomal protein S6 kinase-β1; SOD, superoxide dismutase; SRF, serum response factor.
